Text mining of the figure suggests these Caenorhabditis elegans genes: toca-1, unc-6, unc-34, cdc-42, dock-11

Caption: TOCA-1 functions as an essential organizing protein that integrates membrane dynamics with actin regulatory pathways to control PLM collateral branching. DOCK-11 acts upstream as a CDC-42 GEF, potentially providing spatial regulation that determines where CDC-42 becomes activated along the PLM axon. TOCA-1 serves as a crucial organizing protein required for multiple downstream effectors: its F-BAR domain induces membrane curvature at branch initiation sites while its coiled-coil and SH3 domains recruit and organize CDC-42 and WSP-1 to drive localized Arp2/3-mediated actin nucleation. The model incorporates three distinct actin regulatory pathways that converge on branch formation: UNC-34/Ena/VASP functions in a parallel pathway to generate linear actin filaments for branch elongation and stabilization, while the WAVE complex provides additional Arp2/3 activation that acts redundantly with the WSP-1 pathway. Netrin signaling integrates with this intrinsic branching machinery to provide spatial information that influences TOCA-1 complex assembly or activity. Endocytic components (dynamin, clathrin) regulate the availability of membrane components, guidance receptors, or other nucleation factors, adding spatial and temporal control to promote branch formation at correct axonal positions. TOCA-1 may also be involved in this process, inducing membrane curvature and promoting endocytosis. Created using BioRender
Paper: The actin assembly regulator toca-1 regulates collateral branching in C. elegans. Anna Brinck, et al. bioRxiv. 2025 Oct 28;NA(NA). PMC12636343, F7
Pathway figure: TOCA-1-mediated PLM branch formation
